Module: Arginine succinyltransferase pathway, arginine => glutamate
KEGG module M00879
Class: Pathway modules > Amino acid metabolism > Arginine and proline metabolism

Reaction steps
(1) L-Arginine => N2-Succinyl-L-arginine. Succinyl-CoA + L-Arginine <=> CoA + N2-Succinyl-L-arginine (R00832, EC 2.3.1.109); catalysed by arginine N-succinyltransferase (astA, K00673). Genes: E. coli astA.
(2) N2-Succinyl-L-arginine => N2-Succinyl-L-ornithine. N2-Succinyl-L-arginine + 2 H2O <=> N2-Succinyl-L-ornithine + CO2 + 2 Ammonia (R04189, EC 3.5.3.23); catalysed by succinylarginine dihydrolase (astB, K01484). Genes: E. coli astB.
(3) N2-Succinyl-L-ornithine => N-Succinyl-L-glutamate 5-semialdehyde. N2-Succinyl-L-ornithine + 2-Oxoglutarate <=> N-Succinyl-L-glutamate 5-semialdehyde + L-Glutamate (R04217, EC 2.6.1.81); catalysed by succinylornithine aminotransferase (astC, K00840). Genes: E. coli astC.
(4) N-Succinyl-L-glutamate 5-semialdehyde => N-Succinyl-L-glutamate. N-Succinyl-L-glutamate 5-semialdehyde + NAD+ + H2O <=> N-Succinyl-L-glutamate + NADH + H+ (R05049, EC 1.2.1.71); catalysed by succinylglutamic semialdehyde dehydrogenase (astD, K06447). Genes: E. coli astD.
(5) N-Succinyl-L-glutamate => L-Glutamate. N-Succinyl-L-glutamate + H2O <=> L-Glutamate + Succinate (R00411, EC 3.5.1.96); catalysed by succinylglutamate desuccinylase (astE, K05526). Genes: E. coli astE.

Required orthologs, block by block
(1) arginine N-succinyltransferase (astA, K00673)
(2) succinylarginine dihydrolase (astB, K01484)
(3) succinylornithine aminotransferase (astC, K00840)
(4) succinylglutamic semialdehyde dehydrogenase (astD, K06447)
(5) succinylglutamate desuccinylase (astE, K05526)

Logical definition
K00673 K01484 K00840 K06447 K05526

Organisms with the complete set
  1015 genomes: Bacteria 1013, Other 2
  Including Escherichia coli K-12 MG1655

Pathways
  Arginine and proline metabolism (map00330)
  Metabolic pathways (map01100)

References
  Itoh Y. Cloning and characterization of the aru genes encoding enzymes of the catabolic arginine succinyltransferase pathway in Pseudomonas aeruginosa. J Bacteriol 179:7280-90 (1997) PMID:9393691
